Curated chemical-gene interactions, Comparative Toxicogenomics Database
Organism: Homo sapiens

Interactions in context:
- the compound inhibits the reaction [Metribolone results in increased activity of AR protein] (PMID 18324785)

Compound: corticosterone acetate (MeSH C029939)
